# Metronidazole Drug Metabolism Action Pathway (PW145017)

Organism: Homo sapiens
Category: Drug Action

## Compounds and other labels in the diagram
Metronidazole